Organism: Mus musculus
Source: CORUM
Cell line: MIN6 cells
Purification: anti tag coimmunoprecipitation
Reference: PMID 17034881

Subunits (3):
- Dnajc5 (DnaJ heat shock protein family (Hsp40) member C5): DnaJ homolog subfamily C member 5
- Hspa8 (heat shock protein family A (Hsp70) member 8): Heat shock cognate 71 kDa protein
- Sgta (small glutamine-rich tetratricopeptide repeat (TPR)-containing, alpha): Small glutamine-rich tetratricopeptide repeat-containing protein alpha

Complex: Dnajc5-Sgta complex
Functions: membrane; trans-Golgi network
